One subsystem of OptFlux repository model iRR1083, a genome-scale metabolic model of Salmonella enterica subsp. enterica serovar Typhimurium str. LT2: 8 reactions and 13 genes.

reaction | equation | compartment | EC | gene rule | PMID
Isocitrate lyase | Isocitrate => Glyoxylate + Succinate | cytosol | 4.1.3.1 | aceA | -
malate synthase | Acetyl CoA + Glyoxylate + H2O => Coenzyme A + H + L Malate | cytosol | 4.1.3.2 | aceB | -
malic enzyme NAD | L Malate + Nicotinamide adenine dinucleotide => CO2 + Nicotinamide adenine dinucleotide reduced + Pyruvate | cytosol | 1.1.1.38 | sfcA | -
malic enzyme NADP | L Malate + Nicotinamide adenine dinucleotide phosphate => CO2 + Nicotinamide adenine dinucleotide phosphate reduced + Pyruvate | cytosol | 1.1.1.40 | maeB | -
inorganic diphosphatase | H2O + Diphosphate => H + 2 Phosphate | cytosol | 3.6.1.1 | ppa | -
Oxaloacetate Decarboxylase na pump | 2 Sodium [cytosol] + Oxaloacetate [cytosol] + H [extra_organism] => CO2 [cytosol] + Pyruvate [cytosol] + 2 Sodium [extra_organism] | several | 4.1.1.3 | (oadB and oadA and oadG) or (STM0054 and STM0055 and STM0056) | -
phosphoenolpyruvate carboxylase | CO2 + H2O + Phosphoenolpyruvate => H + Oxaloacetate + Phosphate | cytosol | 4.1.1.31 | ppc | -
phosphoenolpyruvate carboxykinase | ATP + Oxaloacetate => ADP + CO2 + Phosphoenolpyruvate | cytosol | 4.1.1.49 | pckA | -

Subsystem: Anaplerotic reactions